Tsg101 (MGI:MGI:106581)
Organism: Mus musculus
Type: Gene Ontology causal activity model

Annotated activities:
- Tsg101 acts causally upstream of or within cell differentiation [direct assay: PMID 11943869]
- Tsg101 acts causally upstream of or within regulation of cell cycle [direct assay: PMID 11943869]
- Tsg101 acts causally upstream of or within negative regulation of transcription by RNA polymerase II [direct assay: PMID 10888872]
- Tsg101 acts causally upstream of or within keratinocyte differentiation [direct assay: PMID 11943869]
- Tsg101 acts causally upstream of or within regulation of cell growth [direct assay: PMID 11943869]
- Tsg101 acts causally upstream of or within negative regulation of cell population proliferation [direct assay: PMID 11943869]
- Tsg101 has protein binding; input Dmap1 [physical interaction: PMID 10888872]
- Tsg101 has protein binding; input Gmcl1 [physical interaction: PMID 12927808]
- Tsg101 has transcription corepressor activity [direct assay: PMID 10888872]
Other statements:
- Tsg101 (located in extracellular exosome) [direct assay: PMID 24205035]
- Tsg101 (located in nucleus) [curator inference: PMID 10888872]